EC 2.7.11.21: polo kinase (BRENDA) (part 7 of 15)

IC50 (continued):
- 0.000018 mM for 1-methyl-5-(2-[[5-(piperazin-1-yl)-2-(trifluoromethoxy)phenyl]amino]pyrimidin-4-yl)-1H-pyrrole-3-carboxamide (pH and temperature not specified in the publication); Homo sapiens [Caruso 2012]
- 0.000019 mM for 3-[(1R)-1-(2-chloro-4-[[(3-hydroxypropyl)amino]methyl]phenyl)ethoxy]-5-imidazo[1,2-a]pyridin-3-ylthiophene-2-carboxamide; Mammalia [Sato 2009]
- 0.00002 mM for 3-(1-[2-chloro-4-[(3-hydroxypyrrolidin-1-yl)methyl]phenyl]ethoxy)-5-imidazo[1,2-a]pyridin-3-ylthiophene-2-carboxamide; Mammalia [Sato 2009]
- 0.00002 mM for 3-[(1R)-1-[4-[(tert-butylamino)methyl]-2-(difluoromethyl)phenyl]ethoxy]-5-imidazo[1,2-a]pyridin-3-ylthiophene-2-carboxamide; Mammalia [Sato 2009]
- 0.000021 mM for (7R)-7-ethyl-2-[2-(4-fluorophenyl)-1H-imidazol-1-yl]-5-methyl-8-(1-methyl-1H-pyrazol-4-yl)-7,8-dihydropteridin-6(5H)-one (22°C, pH not specified in the publication); Homo sapiens [Bowers 2013]
- 0.000021 mM for (7R)-7-ethyl-5-methyl-2-(2-phenyl-1H-imidazol-1-yl)-8-[(3R)-tetrahydrofuran-3-yl]-7,8-dihydropteridin-6(5H)-one (22°C, pH not specified in the publication); Homo sapiens [Bowers 2013]
- 0.000021 mM for 3-[(1R)-1-(2-chloro-4-[[(2-hydroxyethyl)amino]methyl]phenyl)ethoxy]-5-imidazo[1,2-a]pyridin-3-ylthiophene-2-carboxamide; Mammalia [Sato 2009]
- 0.000021 mM for 3-[(1R)-1-[2-chloro-4-[(ethylamino)methyl]phenyl]ethoxy]-5-imidazo[1,2-a]pyridin-3-ylthiophene-2-carboxamide; Mammalia [Sato 2009]
- 0.000021 mM for 3-[(1R)-1-[4-[(tert-butylamino)methyl]-2-chlorophenyl]ethoxy]-5-imidazo[1,2-a]pyridin-3-ylthiophene-2-carboxamide; Mammalia [Sato 2009]
- 0.000021 mM for 3-[3-(3-methyl-6-[[(1S)-1-phenylethyl]amino]-1H-pyrazolo[4,3-c]pyridin-1-yl)phenyl]propanoic acid; Danio rerio [Fucini 2008]
- 0.000022 mM for 3-[(1R)-1-[2-chloro-4-[(dimethylamino)methyl]phenyl]ethoxy]-5-imidazo[1,2-a]pyridin-3-ylthiophene-2-carboxamide; Mammalia [Sato 2009]
- 0.000022 mM for 5-imidazo[1,2-a]pyridin-3-yl-3-[[2-(trifluoromethyl)benzyl]oxy]thiophene-2-carboxamide; Mammalia [Sato 2009]
- 0.000023 mM for 3-[(1R)-1-(2-chloro-4-[[(2-hydroxy-1,1-dimethylethyl)amino]methyl]phenyl)ethoxy]-5-imidazo[1,2-a]pyridin-3-ylthiophene-2-carboxamide; Mammalia [Sato 2009]
- 0.000024 mM for 3-(1,3-benzodioxol-5-yl)-N-[(1S)-1-phenylethyl]isoxazolo[5,4-c]pyridin-5-amine; Homo sapiens [Hanan 2008]
- 0.000024 mM for 8-[(2-methoxyphenyl)amino]-1-methyl-4,5-dihydro-1H-pyrazolo[4,3-h]quinazoline-3-carboxamide; Homo sapiens [Beria 2010]
- 0.000024 mM for Wortmannin; Homo sapiens, Mammalia [Kothe 2007, Chopra 2010, Schmit 2010]
- 0.000025 mM for (7R)-7-ethyl-5-methyl-2-(2-phenyl-1H-imidazol-1-yl)-8-(propan-2-yl)-7,8-dihydropteridin-6(5H)-one (22°C, pH not specified in the publication); Homo sapiens [Bowers 2013]
- 0.000025 mM for 3-[(1R)-1-(2-chlorophenyl)ethoxy]-5-(5,6-dimethoxy-1H-benzimidazol-1-yl)thiophene-2-carboxamide (HCT-116 cell); Homo sapiens [Emmitte 2009]
- 0.000025 mM for 3-[(1R)-1-[2-chloro-4-[(cyclopentylamino)methyl]phenyl]ethoxy]-5-imidazo[1,2-a]pyridin-3-ylthiophene-2-carboxamide; Mammalia [Sato 2009]
- 0.000027 mM for 3-[(1R)-1-[2-chloro-4-[(4-hydroxypiperidin-1-yl)methyl]phenyl]ethoxy]-5-imidazo[1,2-a]pyridin-3-ylthiophene-2-carboxamide; Mammalia [Sato 2009]
- 0.000027 mM for 8-[(2-fluorophenyl)amino]-1-methyl-4,5-dihydro-1H-pyrazolo[4,3-h]quinazoline-3-carboxamide; Homo sapiens [Beria 2010]
- 0.000028 mM for 2-(2-[[5-(4-methylpiperazin-1-yl)-2-(trifluoromethoxy)phenyl]amino]pyrimidin-4-yl)-1-(2,2,2-trifluoroethyl)-1,5,6,7-tetrahydro-4H-pyrrolo[3,2-c]pyridin-4-one (pH and temperature not specified in the publication); Homo sapiens [Caruso 2012]
- 0.000028 mM for 3-[(1R)-1-(2-chloro-4-[[(1-methylethyl)amino]methyl]phenyl)ethoxy]-5-imidazo[1,2-a]pyridin-3-ylthiophene-2-carboxamide; Mammalia [Sato 2009]
- 0.00003 mM for 3-[(1S)-1-(2-chlorophenyl)ethoxy]-5-(5,6-dimethoxy-1H-benzimidazol-1-yl)thiophene-2-carboxamide; Homo sapiens [Emmitte 2009]
- 0.00003 mM for 5-[6-[(1-methylpiperidin-4-yl)methoxy]-1H-benzimidazol-1-yl]-3-[(1R)-1-[2-(trifluoromethyl)phenyl]ethoxy]thiophene-2-carboxamide (HCT-116 cell); Homo sapiens [Emmitte 2009]
- 0.00003 mM for 5-methyl-7-[3-(trifluoromethyl)phenyl]-N-(3,4,5-trimethoxyphenyl)imidazo[5,1-f][1,2,4]triazin-2-amine; Mammalia [Cheung 2008]
- 0.00003 mM for 7-ethyl-2-[2-(4-fluorophenyl)-1H-imidazol-1-yl]-5,7-dimethyl-8-(3,3,3-trifluoropropyl)-7,8-dihydropteridin-6(5H)-one (22°C, pH not specified in the publication); Homo sapiens [Bowers 2013]
- 0.000031 mM for 4-[7-ethyl-2-[2-(4-fluorophenyl)-1H-imidazol-1-yl]-5-methyl-6-oxo-6,7-dihydropteridin-8(5H)-yl]benzonitrile (22°C, pH not specified in the publication); Homo sapiens [Bowers 2013]
- 0.000032 mM for 3-[(1R)-1-(2-chlorophenyl)ethoxy]-5-[6-[3-(dimethylamino)propoxy]-1H-benzimidazol-1-yl]thiophene-2-carboxamide (HCT-116 cell); Homo sapiens [Emmitte 2009]
- 0.000032 mM for 3-[3-(3-methyl-6-[[(1S)-1-phenylethyl]amino]-1H-pyrazolo[4,3-c]pyridin-1-yl)phenyl]propanamide; Danio rerio [Fucini 2008]
- 0.000032 mM for 5-[6-[(1-methylpiperidin-4-yl)oxy]-1H-benzimidazol-1-yl]-3-[(1R)-1-[2-(trifluoromethyl)phenyl]ethoxy]thiophene-2-carboxamide (SKOV-3 cell); Homo sapiens [Emmitte 2009]
- 0.000033 mM for (7R)-7-ethyl-2-[2-(4-fluorophenyl)-1H-imidazol-1-yl]-5-methyl-8-[(3S)-tetrahydrofuran-3-yl]-7,8-dihydropteridin-6(5H)-one (22°C, pH not specified in the publication); Homo sapiens [Bowers 2013]
- 0.000034 mM for 3-[(1R)-1-(2-chlorophenyl)ethoxy]-5-[6-[(1-methylpiperidin-4-yl)methoxy]-1H-benzimidazol-1-yl]thiophene-2-carboxamide (HCT-116 cell); Homo sapiens [Emmitte 2009]
- 0.000035 mM for 3-[(1R)-1-(2-chlorophenyl)ethoxy]-5-(6-methoxy-1H-benzimidazol-1-yl)thiophene-2-carboxamide; Homo sapiens [Emmitte 2009]
- 0.000035 mM for 3-[(2-chlorobenzyl)oxy]-5-imidazo[1,2-a]pyridin-3-ylthiophene-2-carboxamide; Mammalia [Sato 2009]
- 0.000035 mM for 5-(1H-benzimidazol-1-yl)-3-[[2-(trifluoromethyl)benzyl]oxy]thiophene-2-carboxamide; Mammalia [Sato 2009]
- 0.000036 mM for (7R)-7-ethyl-5-methyl-8-(tetrahydro-2H-pyran-4-yl)-2-[5-(1,3-thiazol-2-yl)-1H-pyrazol-4-yl]-7,8-dihydropteridin-6(5H)-one (22°C, pH not specified in the publication); Homo sapiens [Bowers 2013]
- 0.000037 mM for 8-[(2-fluorophenyl)amino]-1-methyl-4,5-dihydro-1H-pyrazolo[4,3-h]quinazoline-3-carboxamide; Homo sapiens [Beria 2010]
- 0.000039 mM for (7R)-7-ethyl-5-methyl-8-(tetrahydrofuran-3-yl)-2-[5-(1,3-thiazol-2-yl)-1H-pyrazol-4-yl]-7,8-dihydropteridin-6(5H)-one (22°C, pH not specified in the publication); Homo sapiens [Bowers 2013]
- 0.000039 mM for 3-[1-[2-chloro-5-(hydroxymethyl)phenyl]ethoxy]-5-imidazo[1,2-a]pyridin-3-ylthiophene-2-carboxamide; Mammalia [Sato 2009]
- 0.00004 mM for 5-methyl-7-phenyl-N-(3,4,5-trimethoxyphenyl)imidazo[5,1-f][1,2,4]triazin-2-amine; Mammalia [Cheung 2008]
- 0.00004 mM for 8-[[2-methoxy-4-(4-methylpiperazin-1-yl)phenyl]amino]-1-methyl-4,5-dihydro-1H-pyrazolo[4,3-h]quinazoline-3-carboxamide (pH 7.9, 25°C); Homo sapiens [Beria 2010]
- 0.000041 mM for 5-(6-methoxy-1H-benzimidazol-1-yl)-3-[(1R)-1-[2-(trifluoromethyl)phenyl]ethoxy]thiophene-2-carboxamide; Homo sapiens [Emmitte 2009]
- 0.000042 mM for (7R)-7-ethyl-2-[2-(4-fluorophenyl)-1H-imidazol-1-yl]-5-methyl-8-(3,3,3-trifluoropropyl)-7,8-dihydropteridin-6(5H)-one (22°C, pH not specified in the publication); Homo sapiens [Bowers 2013]
- 0.000042 mM for 8-[(2-methoxyphenyl)amino]-1-methyl-4,5-dihydro-1H-pyrazolo[4,3-h]quinazoline-3-carboxamide (pH 7.9, 25°C); Homo sapiens [Beria 2010]
- 0.000044 mM for (7R)-7-ethyl-5-methyl-2-(2-phenyl-1H-imidazol-1-yl)-8-(pyrimidin-5-yl)-7,8-dihydropteridin-6(5H)-one (22°C, pH not specified in the publication); Homo sapiens [Bowers 2013]
- 0.000044 mM for 3-[(1S)-1-(2-chlorophenyl)ethoxy]-5-(5,6-dimethoxy-1H-benzimidazol-1-yl)thiophene-2-carboxamide; Homo sapiens [Emmitte 2009]
- 0.000045 mM for 3-[(1R)-1-(2-chlorophenyl)ethoxy]-5-(6-[[(2R)-2-hydroxy-3-pyrrolidin-1-ylpropyl]oxy]-1H-benzimidazol-1-yl)thiophene-2-carboxamide (HCT-116 cell); Homo sapiens [Emmitte 2009]
- 0.000046 mM for 3-[(1R)-1-[4-[(tert-butylamino)methyl]-2-fluorophenyl]ethoxy]-5-imidazo[1,2-a]pyridin-3-ylthiophene-2-carboxamide; Mammalia [Sato 2009]
- 0.000048 mM for N-(2-hydroxyethyl)-3-[3-(3-methyl-6-[[(1S)-1-phenylethyl]amino]-1H-pyrazolo[4,3-c]pyridin-1-yl)phenyl]propanamide; Danio rerio [Fucini 2008]
- 0.000049 mM for 8-[[2-(acetylamino)phenyl]amino]-1-methyl-4,5-dihydro-1H-pyrazolo[4,3-h]quinazoline-3-carboxamide; Homo sapiens [Beria 2010]
- 0.000051 mM for 1-methyl-8-[(2-phenoxyphenyl)amino]-4,5-dihydro-1H-pyrazolo[4,3-h]quinazoline-3-carboxamide; Homo sapiens [Beria 2010]
- 0.000051 mM for 1-methyl-8-[[3-(trifluoromethyl)phenyl]amino]-4,5-dihydro-1H-pyrazolo[4,3-h]quinazoline-3-carboxamide (pH 7.9, 25°C); Homo sapiens [Beria 2010]
- 0.000051 mM for 3-[3-chloro-5-(5-[[(1S)-1-phenylethyl]amino]isoxazolo[5,4-c]pyridin-3-yl)phenyl]propanamide; Homo sapiens [Hanan 2008]
- 0.000059 mM for 1-[3-(3-aminopropyl)phenyl]-3-methyl-N-[(1S)-1-phenylethyl]-1H-pyrazolo[4,3-c]pyridin-6-amine; Danio rerio [Fucini 2008]
- 0.000061 mM for 3-[(1R)-1-(2-chlorophenyl)ethoxy]-5-(6-[[(2R)-2,3-dihydroxypropyl]oxy]-1H-benzimidazol-1-yl)thiophene-2-carboxamide; Homo sapiens [Emmitte 2009]
- 0.000066 mM for 8-[[2-methoxy-4-(4-methylpiperazin-1-yl)phenyl]amino]-1-methyl-4,5-dihydro-1H-pyrazolo[4,3-h]quinazoline-3-carboxamide; Homo sapiens [Beria 2010]
- 0.000068 mM for 1-methyl-8-(phenylamino)-4,5-dihydro-1H-pyrazolo[4,3-h]quinazoline-3-carboxamide (pH 7.9, 25°C); Homo sapiens [Beria 2010]
- 0.00007 mM for 7-(3-bromophenyl)-5-methyl-N-(3,4,5-trimethoxyphenyl)imidazo[5,1-f][1,2,4]triazin-2-amine; Mammalia [Cheung 2008]
- 0.000073 mM for 3-[(1R)-1-(2-chlorophenyl)ethoxy]-5-(6-[[(2R)-2,3-dihydroxypropyl]oxy]-1H-benzimidazol-1-yl)thiophene-2-carboxamide (HCT-116 cell); Homo sapiens [Emmitte 2009]
- 0.00008 mM for 7-(4-fluorophenyl)-5-methyl-N-(3,4,5-trimethoxyphenyl)imidazo[5,1-f][1,2,4]triazin-2-amine; Mammalia [Cheung 2008]
- 0.000082 mM for 8-[[2-methoxy-4-(4-methylpiperazin-1-yl)phenyl]amino]-1-methyl-4,5-dihydro-1H-pyrazolo[4,3-h]quinazoline-3-carboxamide; Homo sapiens [Beria 2010]
- 0.000088 mM for 3-[(1R)-1-[2-(hydroxymethyl)phenyl]ethoxy]-5-imidazo[1,2-a]pyridin-3-ylthiophene-2-carboxamide; Mammalia [Sato 2009]
- 0.00009 mM for N-(3,4-dimethoxyphenyl)-5-methyl-7-phenylimidazo[5,1-f][1,2,4]triazin-2-amine; Mammalia [Cheung 2008]
- 0.000092 mM for (7R)-7-ethyl-5-methyl-8-(1H-pyrazol-4-yl)-2-[5-(1,3-thiazol-2-yl)-1H-pyrazol-4-yl]-7,8-dihydropteridin-6(5H)-one (22°C, pH not specified in the publication); Homo sapiens [Bowers 2013]
- 0.000092 mM for 3-[1-(2-chlorophenyl)ethoxy]-5-[7-(hydroxymethyl)imidazo[1,2-a]pyridin-3-yl]thiophene-2-carboxamide; Mammalia [Sato 2009]
- 0.000095 mM for 1-methyl-8-[[2-(trifluoromethyl)phenyl]amino]-4,5-dihydro-1H-pyrazolo[4,3-h]quinazoline-3-carboxamide; Homo sapiens [Beria 2010]
- 0.000097 mM for 1-methyl-8-[[2-(methylsulfanyl)phenyl]amino]-4,5-dihydro-1H-pyrazolo[4,3-h]quinazoline-3-carboxamide (pH 7.9, 25°C); Homo sapiens [Beria 2010]
- 0.000099 mM for 3-[3-chloro-5-(5-[[(1S)-1-phenylethyl]amino]isoxazolo[5,4-c]pyridin-3-yl)phenyl]propan-1-ol; Homo sapiens [Hanan 2008]
- 0.0001 mM for 8-[(3-acetylphenyl)amino]-1-methyl-4,5-dihydro-1H-pyrazolo[4,3-h]quinazoline-3-carboxamide (pH 7.9, 25°C); Homo sapiens [Beria 2010]
- 0.000102 mM for 1-(2-hydroxyethyl)-2-(2-[[5-(4-methylpiperazin-1-yl)-2-(trifluoromethoxy)phenyl]amino]pyrimidin-4-yl)-1,5,6,7-tetrahydro-4H-pyrrolo[3,2-c]pyridin-4-one (pH and temperature not specified in the publication); Homo sapiens [Caruso 2012]
- 0.000103 mM for (7R)-2-[5-(2,4-difluorophenyl)-1H-pyrazol-4-yl]-7-ethyl-5-methyl-8-(1-methyl-1H-pyrazol-4-yl)-7,8-dihydropteridin-6(5H)-one (22°C, pH not specified in the publication); Homo sapiens [Bowers 2013]
- 0.000103 mM for 8-[(2-acetylphenyl)amino]-1-methyl-4,5-dihydro-1H-pyrazolo[4,3-h]quinazoline-3-carboxamide; Homo sapiens [Beria 2010]
- 0.000109 mM for 1-methyl-8-[[2-(trifluoromethyl)phenyl]amino]-4,5-dihydro-1H-pyrazolo[4,3-h]quinazoline-3-carboxamide; Homo sapiens [Beria 2010]
- 0.000109 mM for 8-[[2-acetyl-5-(4-methylpiperazin-1-yl)phenyl]amino]-1-methyl-4,5-dihydro-1H-pyrazolo[4,3-h]quinazoline-3-carboxamide (pH 7.9, 25°C); Homo sapiens [Beria 2010]
- 0.00011 mM for 1-methyl-8-(phenylamino)-4,5-dihydro-1H-pyrazolo[4,3-h]quinazoline-3-carboxylic acid (pH 7.9, 25°C); Homo sapiens [Beria 2010]
- 0.00011 mM for 1-methyl-8-[[2-(methylamino)phenyl]amino]-4,5-dihydro-1H-pyrazolo[4,3-h]quinazoline-3-carboxamide (pH 7.9, 25°C); Homo sapiens [Beria 2010]
- 0.00012 mM for 2-[2-(4-fluorophenyl)-1H-imidazol-1-yl]-5-methyl-7-(2,2,2-trifluoroethyl)-8-(3,3,3-trifluoropropyl)-7,8-dihydropteridin-6(5H)-one (22°C, pH not specified in the publication); Homo sapiens [Bowers 2013]
- 0.000121 mM for 1-(3-chlorophenyl)-3-methyl-N-[(1S)-1-phenylethyl]-1H-pyrazolo[4,3-c]pyridin-6-amine; Danio rerio [Fucini 2008]
- 0.000125 mM for 8-[(2-fluorophenyl)amino]-1-methyl-4,5-dihydro-1H-pyrazolo[4,3-h]quinazoline-3-carboxamide (pH 7.9, 25°C); Homo sapiens [Beria 2010]
- 0.00013 mM for 5-pyrazolo[1,5-a]pyridin-3-yl-3-[[2-(trifluoromethyl)benzyl]oxy]thiophene-2-carboxamide; Mammalia [Sato 2009]
- 0.00013 mM for 7-ethyl-5-methyl-8-(1-methyl-1H-pyrazol-4-yl)-2-[5-(1,3-thiazol-2-yl)-1H-pyrazol-4-yl]-7,8-dihydropteridin-6(5H)-one (22°C, pH not specified in the publication); Homo sapiens [Bowers 2013]
- 0.00013 mM for [1-[2-hydroxy-3-(pyrrolidin-1-yl)propyl]-1H-indol-3-yl]acetic acid (pH 7.5, 30°C); Homo sapiens [Liu 2015]
- 0.000135 mM for 8-[(3-methoxyphenyl)amino]-1-methyl-4,5-dihydro-1H-pyrazolo[4,3-h]quinazoline-3-carboxamide (pH 7.9, 25°C); Homo sapiens [Beria 2010]
- 0.000143 mM for 1-cyclohexyl-8-(phenylamino)-4,5-dihydro-1H-pyrazolo[4,3-h]quinazoline-3-carboxamide (pH 7.9, 25°C); Homo sapiens [Beria 2010]
- 0.000146 mM for 1-methyl-8-[[2-(propan-2-yl)phenyl]amino]-4,5-dihydro-1H-pyrazolo[4,3-h]quinazoline-3-carboxamide; Homo sapiens [Beria 2010]
- 0.000149 mM for 1-(3,5-dimethylphenyl)-3-methyl-N-[(1S)-1-phenylethyl]-1H-pyrazolo[4,3-c]pyridin-6-amine; Danio rerio [Fucini 2008]
- 0.00015 mM for 3-[(1R)-1-[4-[(tert-butylamino)methyl]-2-methylphenyl]ethoxy]-5-imidazo[1,2-a]pyridin-3-ylthiophene-2-carboxamide; Mammalia [Sato 2009]
- 0.00015 mM for 8-[(2-aminophenyl)amino]-1-methyl-4,5-dihydro-1H-pyrazolo[4,3-h]quinazoline-3-carboxamide (pH 7.9, 25°C); Homo sapiens [Beria 2010]
- 0.000151 mM for 1-(2-hydroxyethyl)-5-(2-[[5-(4-methylpiperazin-1-yl)-2-(trifluoromethoxy)phenyl]amino]pyrimidin-4-yl)-1H-pyrrole-3-carboxamide (pH and temperature not specified in the publication); Homo sapiens [Caruso 2012]
- 0.000168 mM for 7-ethyl-5-methyl-8-(1-methyl-1H-pyrazol-4-yl)-2-[5-(pyridin-2-yl)-1H-pyrazol-4-yl]-7,8-dihydropteridin-6(5H)-one (22°C, pH not specified in the publication); Homo sapiens [Bowers 2013]
- 0.000172 mM for 3-[3-chloro-5-(5-[[(1S)-1-phenylethyl]amino]isoxazolo[5,4-c]pyridin-3-yl)phenyl]propanamide; Homo sapiens [Hanan 2008]
- 0.000197 mM for 8-[(4-acetylphenyl)amino]-1-methyl-4,5-dihydro-1H-pyrazolo[4,3-h]quinazoline-3-carboxamide (pH 7.9, 25°C); Homo sapiens [Beria 2010]
- 0.000207 mM for N-[2-(3-methyl-6-[[(1S)-1-phenylethyl]amino]-1H-pyrazolo[4,3-c]pyridin-1-yl)phenyl]-2-phenylacetamide; Danio rerio [Fucini 2008]
- 0.00021 mM for 3-[(1R)-1-[4-[(tert-butylamino)methyl]-2-cyclopropylphenyl]ethoxy]-5-imidazo[1,2-a]pyridin-3-ylthiophene-2-carboxamide; Mammalia [Sato 2009]
- 0.000214 mM for 3-(1,3-benzodioxol-5-yl)-N-[(1S)-1-phenylethyl]isoxazolo[5,4-c]pyridin-5-amine; Homo sapiens [Hanan 2008]
- 0.000225 mM for 3-methyl-1-[3-(methylsulfonyl)phenyl]-N-[(1S)-1-phenylethyl]-1H-pyrazolo[4,3-c]pyridin-6-amine; Danio rerio [Fucini 2008]
- 0.000238 mM for 8-[[2-methoxy-5-(4-methylpiperazin-1-yl)phenyl]amino]-1-methyl-4,5-dihydro-1H-pyrazolo[4,3-h]quinazoline-3-carboxamide; Homo sapiens [Beria 2010]
- 0.00024 mM for 3-[(1R)-1-(2-chlorophenyl)ethoxy]-5-(6-[[(4S)-1-methylazepan-4-yl]oxy]-1H-benzimidazol-1-yl)thiophene-2-carboxamide; Homo sapiens [Emmitte 2009]
- 0.000248 mM for 8-(phenylamino)-4,5-dihydro-1H-pyrazolo[4,3-h]quinazoline-3-carboxamide (pH 7.9, 25°C); Homo sapiens [Beria 2010]
- 0.00025 mM for (7R)-7-ethyl-5-methyl-2-(2-phenyl-1H-imidazol-1-yl)-8-(3,3,3-trifluoropropyl)-7,8-dihydropteridin-6(5H)-one (22°C, pH not specified in the publication); Homo sapiens [Bowers 2013]
- 0.00025 mM for (7R)-7-ethyl-5-methyl-8-(tetrahydro-2H-pyran-4-yl)-2-[5-(1,3-thiazol-2-yl)-1H-pyrazol-4-yl]-7,8-dihydropteridin-6(5H)-one (22°C, pH not specified in the publication); Homo sapiens [Bowers 2013]
- 0.00025 mM for 3-[(1R)-1-(2-chlorophenyl)ethoxy]-5-(6-[[(4R)-1-methylazepan-4-yl]oxy]-1H-benzimidazol-1-yl)thiophene-2-carboxamide; Homo sapiens [Emmitte 2009]
- 0.00025 mM for N-[3-(1-benzothiophen-2-yl)propanoyl]-alpha-aspartyl-L-prolyl-L-prolyl-L-leucyl-L-histidyl-L-seryl-O-phosphono-L-threonyl-L-alaninamide (pH and temperature not specified in the publication); Homo sapiens [Berg 2016]
- 0.000256 mM for 8-[(4-methoxyphenyl)amino]-1-methyl-4,5-dihydro-1H-pyrazolo[4,3-h]quinazoline-3-carboxamide (pH 7.9, 25°C); Homo sapiens [Beria 2010]
- 0.00026 mM for ONO1910 (Plk2); Homo sapiens [Zimmerman 2007]
- 0.000261 mM for 8-[(2-acetylphenyl)amino]-1-methyl-4,5-dihydro-1H-pyrazolo[4,3-h]quinazoline-3-carboxamide; Homo sapiens [Beria 2010]
- 0.00027 mM for 5-[6-[(1-methylpiperidin-4-yl)oxy]-1H-benzimidazol-1-yl]-3-[(1R)-1-[2-(trifluoromethyl)phenyl]ethoxy]thiophene-2-carboxamide; Homo sapiens [Emmitte 2009]
- 0.000272 mM for 5-(2-[[5-(4-methylpiperazin-1-yl)-2-(trifluoromethoxy)phenyl]amino]pyrimidin-4-yl)-1-[2-(tetrahydro-2H-pyran-4-yloxy)ethyl]-1H-pyrrole-3-carboxamide (pH and temperature not specified in the publication); Homo sapiens [Caruso 2012]
- 0.000274 mM for 1-(3-bromo-5-chlorophenyl)-3-methyl-N-[(1S)-1-phenylethyl]-1H-pyrazolo[4,3-c]pyridin-6-amine; Danio rerio [Fucini 2008]
- 0.000278 mM for 1-methyl-8-[(2-phenoxyphenyl)amino]-4,5-dihydro-1H-pyrazolo[4,3-h]quinazoline-3-carboxamide (pH 7.9, 25°C); Homo sapiens [Beria 2010]
- 0.0003 mM for 3-[(1S)-1-(2-chlorophenyl)ethoxy]-5-imidazo[1,2-a]pyridin-3-ylthiophene-2-carboxamide; Mammalia [Sato 2009]
- 0.0003 mM for N-(3-methoxyphenyl)-5-methyl-7-phenylimidazo[5,1-f][1,2,4]triazin-2-amine; Mammalia [Cheung 2008]
- 0.00032 mM for 8-(3,3-difluorocyclopentyl)-7-ethyl-2-[2-(4-fluorophenyl)-1H-imidazol-1-yl]-5-methyl-7,8-dihydropteridin-6(5H)-one (22°C, pH not specified in the publication); Homo sapiens [Bowers 2013]
- 0.000321 mM for 3-[(1R)-1-(2-chlorophenyl)ethoxy]-5-(6-methoxy-1H-benzimidazol-1-yl)thiophene-2-carboxamide (HCT-116 cell); Homo sapiens [Emmitte 2009]
- 0.00033 mM for 3-(3,4-dimethylphenyl)-N-[(1S)-1-phenylethyl]isoxazolo[5,4-c]pyridin-5-amine; Homo sapiens [Hanan 2008]
- 0.00034 mM for PHA-680626 (mutant T210D); Homo sapiens [Kothe 2007]
- 0.000346 mM for 8-[(2-acetylphenyl)amino]-1-methyl-4,5-dihydro-1H-pyrazolo[4,3-h]quinazoline-3-carboxamide (pH 7.9, 25°C); Homo sapiens [Beria 2010]
- 0.00035 mM for 5-[6-(piperidin-4-yloxy)-1H-benzimidazol-1-yl]-3-[(1R)-1-[2-(trifluoromethyl)phenyl]ethoxy]thiophene-2-carboxamide; Homo sapiens [Emmitte 2009]
- 0.00036 mM for PL-49 (pH and temperature not specified in the publication); Homo sapiens [Berg 2016]
- 0.000365 mM for 1-methyl-8-[[2-(propan-2-yl)phenyl]amino]-4,5-dihydro-1H-pyrazolo[4,3-h]quinazoline-3-carboxamide (pH 7.9, 25°C); Homo sapiens [Beria 2010]
- 0.00038 mM for (7R)-7-ethyl-5-methyl-2-(2-phenyl-1H-imidazol-1-yl)-8-[(3S)-tetrahydrofuran-3-yl]-7,8-dihydropteridin-6(5H)-one (22°C, pH not specified in the publication); Homo sapiens [Bowers 2013]
- 0.00038 mM for N-[4-[2-(dimethylamino)ethoxy]phenyl]-5-methyl-7-phenylimidazo[5,1-f][1,2,4]triazin-2-amine; Mammalia [Cheung 2008]
- 0.00041 mM for (3-[5-methyl-2-[(3,4,5-trimethoxyphenyl)amino]imidazo[5,1-f][1,2,4]triazin-7-yl]phenyl)(phenyl)methanone; Mammalia [Cheung 2008]
- 0.00041 mM for [1-[2-hydroxy-3-(piperidin-1-yl)propyl]-1H-indol-3-yl]acetic acid (pH 7.5, 30°C); Homo sapiens [Liu 2015]
- 0.000412 mM for 3-(3-methyl-6-[[(1S)-1-phenylethyl]amino]-1H-pyrazolo[4,3-c]pyridin-1-yl)benzonitrile; Danio rerio [Fucini 2008]
- 0.00043 mM for 5-(1-methyl-1H-imidazol-5-yl)-3-[[2-(trifluoromethyl)benzyl]oxy]thiophene-2-carboxamide; Mammalia [Sato 2009]
- 0.00043 mM for 8-(phenylamino)-1-(propan-2-yl)-4,5-dihydro-1H-pyrazolo[4,3-h]quinazoline-3-carboxamide (pH 7.9, 25°C); Homo sapiens [Beria 2010]
- 0.000432 mM for 1-methyl-8-[[2-(trifluoromethyl)phenyl]amino]-4,5-dihydro-1H-pyrazolo[4,3-h]quinazoline-3-carboxamide (pH 7.9, 25°C); Homo sapiens [Beria 2010]
- 0.00044 mM for PHA-680626 (mutant T210V); Homo sapiens [Kothe 2007]
- 0.00045 mM for 8-[[2-methoxy-5-(4-methylpiperazin-1-yl)phenyl]amino]-1-methyl-4,5-dihydro-1H-pyrazolo[4,3-h]quinazoline-3-carboxamide; Homo sapiens [Beria 2010]
- 0.00046 mM for 3-[(1R)-1-(2-chlorophenyl)ethoxy]-5-[6-[3-(dimethylamino)propoxy]-1H-benzimidazol-1-yl]thiophene-2-carboxamide; Homo sapiens [Emmitte 2009]
- 0.000464 mM for 1-(3-fluorophenyl)-3-methyl-N-[(1S)-1-phenylethyl]-1H-pyrazolo[4,3-c]pyridin-6-amine; Danio rerio [Fucini 2008]
- 0.000464 mM for 8-[[2-acetyl-4-(4-methylpiperazin-1-yl)phenyl]amino]-1-methyl-4,5-dihydro-1H-pyrazolo[4,3-h]quinazoline-3-carboxamide (pH 7.9, 25°C); Homo sapiens [Beria 2010]
- 0.000474 mM for 3-methyl-1-(3-methylphenyl)-N-[(1S)-1-phenylethyl]-1H-pyrazolo[4,3-c]pyridin-6-amine; Danio rerio [Fucini 2008]
- 0.000476 mM for 5-(6-methoxy-1H-benzimidazol-1-yl)-3-[(1R)-1-[2-(trifluoromethyl)phenyl]ethoxy]thiophene-2-carboxamide (HCT-116 cell); Homo sapiens [Emmitte 2009]
- 0.00048 mM for (7R)-7-ethyl-5-methyl-2-(2-phenyl-1H-imidazol-1-yl)-8-[(3R)-tetrahydrofuran-3-yl]-7,8-dihydropteridin-6(5H)-one (22°C, pH not specified in the publication); Homo sapiens [Bowers 2013]
- 0.000488 mM for 1-methyl-8-[(2-nitrophenyl)amino]-4,5-dihydro-1H-pyrazolo[4,3-h]quinazoline-3-carboxamide (pH 7.9, 25°C); Homo sapiens [Beria 2010]
- 0.0005 mM for 5-methyl-7-(3-phenoxyphenyl)-N-(3,4,5-trimethoxyphenyl)imidazo[5,1-f][1,2,4]triazin-2-amine; Mammalia [Cheung 2008]
- 0.000509 mM for 1-methyl-8-[[2-(propan-2-yl)phenyl]amino]-4,5-dihydro-1H-pyrazolo[4,3-h]quinazoline-3-carboxamide; Homo sapiens [Beria 2010]
- 0.00053 mM for PHA-680626; Homo sapiens [Kothe 2007]
- 0.00053 mM for PHA-680626 (wild-type); Homo sapiens [Kothe 2007]
- 0.000532 mM for (7R)-7-ethyl-2-[2-(4-fluorophenyl)-1H-imidazol-1-yl]-5-methyl-8-(1-methyl-1H-pyrazol-5-yl)-7,8-dihydropteridin-6(5H)-one (22°C, pH not specified in the publication); Homo sapiens [Bowers 2013]
- 0.000549 mM for 3-(3-methylphenyl)-N-[(1S)-1-phenylethyl]isoxazolo[5,4-c]pyridin-5-amine; Homo sapiens [Hanan 2008]
- 0.00055 mM for 5-[6-[(1-methylpiperidin-4-yl)methoxy]-1H-benzimidazol-1-yl]-3-[(1R)-1-[2-(trifluoromethyl)phenyl]ethoxy]thiophene-2-carboxamide; Homo sapiens [Emmitte 2009]
- 0.00061 mM for 3-[(1R)-1-(2-chlorophenyl)ethoxy]-5-(6-[[(2R)-2-hydroxy-3-pyrrolidin-1-ylpropyl]oxy]-1H-benzimidazol-1-yl)thiophene-2-carboxamide; Homo sapiens [Emmitte 2009]
- 0.000625 mM for 3-(3-chlorophenyl)-N-[(1S)-1-phenylethyl]isoxazolo[5,4-c]pyridin-5-amine; Homo sapiens [Hanan 2008]
- 0.00063 mM for 3-[(1R)-1-(2-chlorophenyl)ethoxy]-5-[6-[(1-methylpiperidin-4-yl)oxy]-1H-benzimidazol-1-yl]thiophene-2-carboxamide; Homo sapiens [Emmitte 2009]
- 0.000641 mM for 1-(3,5-dichlorophenyl)-3-methyl-N-[(1S)-1-phenylethyl]-1H-pyrazolo[4,3-c]pyridin-6-amine; Danio rerio [Fucini 2008]
- 0.00068 mM for N-(2-(3-(1H-indol-1-yl)propoxy)phenyl)-4-methoxybenzamide (pH 7.5, 30°C); Homo sapiens [Chen 2015]
- 0.00068 mM for N-(4-methoxyphenyl)-5-methyl-7-phenylimidazo[5,1-f][1,2,4]triazin-2-amine; Mammalia [Cheung 2008]
- 0.000703 mM for 1-(4-methoxyphenyl)-3-methyl-N-[(1S)-1-phenylethyl]-1H-pyrazolo[4,3-c]pyridin-6-amine; Danio rerio [Fucini 2008]
- 0.000779 mM for 3-(4-methylthiophen-3-yl)-N-[(1S)-1-phenylethyl]isoxazolo[5,4-c]pyridin-5-amine; Homo sapiens [Hanan 2008]
- 0.0008 mM for BI-2536; Homo sapiens [Brennan 2007]
- 0.0008 mM for staurosporine; Mammalia [Schmit 2010]
- 0.000817 mM for tert-butyl 1-methyl-2-(2-[[5-(4-methylpiperazin-1-yl)-2-(trifluoromethoxy)phenyl]amino]pyrimidin-4-yl)-4-oxo-1,4,6,7-tetrahydro-5H-pyrrolo[3,2-c]pyridine-5-carboxylate (pH and temperature not specified in the publication); Homo sapiens [Caruso 2012]
- 0.00082 mM for N-adamantylacetyl-L-prolyl-L-leucyl-L-histidyl-L-seryl-O-phosphono-L-threonyl-L-methioninamide (pH and temperature not specified in the publication); Homo sapiens [Berg 2016]
- 0.00087 mM for (7R)-7-ethyl-5-methyl-2-(2-phenyl-1H-imidazol-1-yl)-8-(propan-2-yl)-7,8-dihydropteridin-6(5H)-one (22°C, pH not specified in the publication); Homo sapiens [Bowers 2013]
- 0.000872 mM for 1-methyl-8-[[4-(trifluoromethyl)phenyl]amino]-4,5-dihydro-1H-pyrazolo[4,3-h]quinazoline-3-carboxamide (pH 7.9, 25°C); Homo sapiens [Beria 2010]
- 0.00093 mM for N-(2-(3-(1H-benzo[d]imidazol-1-yl)propoxy)phenyl)-4-methoxybenzamide (pH 7.5, 30°C); Homo sapiens [Chen 2015]
- 0.000943 mM for 8-[(2-benzylphenyl)amino]-1-methyl-4,5-dihydro-1H-pyrazolo[4,3-h]quinazoline-3-carboxamide (pH 7.9, 25°C); Homo sapiens [Beria 2010]
- 0.000949 mM for 1-methyl-8-[[2-(phenylamino)phenyl]amino]-4,5-dihydro-1H-pyrazolo[4,3-h]quinazoline-3-carboxamide (pH 7.9, 25°C); Homo sapiens [Beria 2010]
- 0.00096 mM for [1-[2-hydroxy-3-(morpholin-4-yl)propyl]-1H-indol-3-yl]acetic acid (pH 7.5, 30°C); Homo sapiens [Liu 2015]
- 0.000977 mM for 1-[3-(dimethylamino)phenyl]-3-methyl-N-[(1S)-1-phenylethyl]-1H-pyrazolo[4,3-c]pyridin-6-amine; Danio rerio [Fucini 2008]
- 0.000994 mM for 3-[(1S)-1-(2-chlorophenyl)ethoxy]-5-(5,6-dimethoxy-1H-benzimidazol-1-yl)thiophene-2-carboxamide (HCT-116 cell); Homo sapiens [Emmitte 2009]
- 0.00104 mM for (7R)-7-ethyl-2-[2-(4-fluorophenyl)-1H-imidazol-1-yl]-5-methyl-8-(oxetan-3-yl)-7,8-dihydropteridin-6(5H)-one (22°C, pH not specified in the publication); Homo sapiens [Bowers 2013]
- 0.00106 mM for 5-methyl-7-[4-(trifluoromethyl)phenyl]-N-(3,4,5-trimethoxyphenyl)imidazo[5,1-f][1,2,4]triazin-2-amine; Mammalia [Cheung 2008]
- 0.00108 mM for (1R)-1-[(3S,6S,9S,12S,15S)-19-(6-[[2-(1-acetyl-1H-indol-3-yl)ethyl]amino]-6-oxohexyl)-3-carbamoyl-9-(hydroxymethyl)-15-(2-methylpropyl)-5,8,11,14,17,20-hexaoxo-12-[[1-(9-phenylnonyl)-1H-imidazol-5-yl]methyl]-1-thia-4,7,10,13,16,19-hexaazacyclohenicosan-6-yl]ethyl phosphate (pH and temperature not specified in the publication); Homo sapiens [Berg 2016]
- 0.0011 mM for 3-[(1R)-1-(2-chlorophenyl)ethoxy]-5-[6-[(1-methylpiperidin-4-yl)methoxy]-1H-benzimidazol-1-yl]thiophene-2-carboxamide; Homo sapiens [Emmitte 2009]
- 0.0011 mM for cyclic [-CH2-CO-N[6-[[2-(1-acetyl-1H-indol-3-yl)ethyl]amino]-6-oxohexyl]-CH2-CO-Leu-His[N3-(8-phenyloctyl)]-Ser-pThr-NH-CH[CONH2]-CH2-S-] (25°C, pH not specified in the publication); Homo sapiens [Murugan 2013]
- 0.001117 mM for methyl 2-[(3-carbamoyl-1-methyl-4,5-dihydro-1H-pyrazolo[4,3-h]quinazolin-8-yl)amino]benzoate (pH 7.9, 25°C); Homo sapiens [Beria 2010]
- 0.00114 mM for (4E)-5-methyl-4-[[(2-methylbenzoyl)oxy]imino]-2-(propan-2-yl)cyclohexa-2,5-dien-1-one (pH and temperature not specified in the publication); Homo sapiens [Berg 2016]
- 0.00114 mM for 3-[(2-chlorobenzyl)oxy]-5-(5,6-dimethoxy-1H-benzimidazol-1-yl)thiophene-2-carboxamide (HCT-116 cell); Homo sapiens [Emmitte 2009]
- 0.00115 mM for 2'-[2-(4-fluorophenyl)-1H-imidazol-1-yl]-5'-methyl-8'-(propan-2-yl)-5',8'-dihydro-6'H-spiro[cyclobutane-1,7'-pteridin]-6'-one (22°C, pH not specified in the publication); Homo sapiens [Bowers 2013]
- 0.00117 mM for 3-(4-methylphenyl)-N-[(1S)-1-phenylethyl]isoxazolo[5,4-c]pyridin-5-amine; Homo sapiens [Hanan 2008]
- 0.0012 mM for 5-methyl-N,7-diphenylimidazo[5,1-f][1,2,4]triazin-2-amine; Mammalia [Cheung 2008]
- 0.00126 mM for (7R)-2-[5-(2,4-difluorophenyl)-1H-pyrazol-4-yl]-7-ethyl-5-methyl-8-(1-methyl-1H-pyrazol-4-yl)-7,8-dihydropteridin-6(5H)-one (22°C, pH not specified in the publication); Homo sapiens [Bowers 2013]
- 0.0013 mM for 5-(5,6-dimethoxy-1H-benzimidazole-1-yl)-3-[2-(trifluoromethyl)-benzyloxy]-thiophene-2-carboxamide (Escherichia coli-expressed recombinant GST-tagged TbPLK); Trypanosoma brucei [Li 2010]
- 0.001301 mM for 3-methyl-1-phenyl-N-[(1S)-1-phenylethyl]-1H-pyrazolo[4,3-c]pyridin-6-amine; Danio rerio [Fucini 2008]
- 0.00135 mM for (7R)-7-ethyl-2-[2-(4-fluorophenyl)-1H-imidazol-1-yl]-5-methyl-8-(1-methyl-1H-pyrazol-3-yl)-7,8-dihydropteridin-6(5H)-one (22°C, pH not specified in the publication); Homo sapiens [Bowers 2013]
- 0.00136 mM for (4E)-5-methyl-4-[[(2-methylbenzoyl)oxy]imino]-2-(propan-2-yl)cyclohexa-2,5-dien-1-one (pH and temperature not specified in the publication); Homo sapiens [Berg 2016]
- 0.001382 mM for 3-[3-chloro-5-(5-[[(1S)-1-phenylethyl]amino]isoxazolo[5,4-c]pyridin-3-yl)phenyl]propanamide; Homo sapiens [Hanan 2008]
- 0.00141 mM for (7R)-7-ethyl-5-methyl-8-(tetrahydrofuran-3-yl)-2-[5-(1,3-thiazol-2-yl)-1H-pyrazol-4-yl]-7,8-dihydropteridin-6(5H)-one (22°C, pH not specified in the publication); Homo sapiens [Bowers 2013]
- 0.001449 mM for 3-(3-methylphenyl)-N-[(1S)-1-phenylethyl]isoxazolo[5,4-c]pyridin-5-amine; Homo sapiens [Hanan 2008]
- 0.001476 mM for 3-methyl-1-[3-(1-methylethyl)phenyl]-N-[(1S)-1-phenylethyl]-1H-pyrazolo[4,3-c]pyridin-6-amine; Danio rerio [Fucini 2008]
- 0.0015 mM for N-benzyl-5-methyl-7-phenylimidazo[5,1-f][1,2,4]triazin-2-amine; Mammalia [Cheung 2008]
- 0.001565 mM for 8-(biphenyl-2-ylamino)-1-methyl-4,5-dihydro-1H-pyrazolo[4,3-h]quinazoline-3-carboxamide (pH 7.9, 25°C); Homo sapiens [Beria 2010]
- 0.001616 mM for 3-phenyl-N-[(1S)-1-phenylethyl]isoxazolo[5,4-c]pyridin-5-amine; Homo sapiens [Hanan 2008]
- 0.0018 mM for PL-42 (pH and temperature not specified in the publication); Homo sapiens [Berg 2016]
- 0.00182 mM for 7-ethyl-5-methyl-8-(1-methyl-1H-pyrazol-4-yl)-2-[5-(1,3-thiazol-2-yl)-1H-pyrazol-4-yl]-7,8-dihydropteridin-6(5H)-one (22°C, pH not specified in the publication); Homo sapiens [Bowers 2013]
- 0.00182 mM for 7-ethyl-5-methyl-8-(1-methyl-1H-pyrazol-4-yl)-2-[5-(pyridin-2-yl)-1H-pyrazol-4-yl]-7,8-dihydropteridin-6(5H)-one (22°C, pH not specified in the publication); Homo sapiens [Bowers 2013]
- 0.00188 mM for [1-[2-hydroxy-3-(4-methylpiperazin-1-yl)propyl]-1H-indol-3-yl]acetic acid (pH 7.5, 30°C); Homo sapiens [Liu 2015]
- 0.00191 mM for 1-[3-(diethylamino)-2-hydroxypropyl]-1H-indole-3-carboxylic acid (pH 7.5, 30°C); Homo sapiens [Liu 2015]
- 0.001969 mM for 1-methyl-8-[[2-(phenylcarbonyl)phenyl]amino]-4,5-dihydro-1H-pyrazolo[4,3-h]quinazoline-3-carboxamide (pH 7.9, 25°C); Homo sapiens [Beria 2010]
- 0.00198 mM for 5-methyl-7-(2-nitrophenyl)-N-(3,4,5-trimethoxyphenyl)imidazo[5,1-f][1,2,4]triazin-2-amine; Mammalia [Cheung 2008]
- 0.002 mM for scytonemin; Homo sapiens, Mus musculus, Mammalia [Kothe 2007, Zhang 2007, Schmit 2010]
- 0.002033 mM for 1-methyl-8-[[2-(phenylsulfanyl)phenyl]amino]-4,5-dihydro-1H-pyrazolo[4,3-h]quinazoline-3-carboxamide (pH 7.9, 25°C); Homo sapiens [Beria 2010]
- 0.00205 mM for N-(2-(3-(1H-benzo[d]imidazol-1-yl)propoxy)phenyl)-4-methoxybenzylaniline (pH 7.5, 30°C); Homo sapiens [Chen 2015]
- 0.002051 mM for 8-[[2-acetyl-3-(4-methylpiperazin-1-yl)phenyl]amino]-1-methyl-4,5-dihydro-1H-pyrazolo[4,3-h]quinazoline-3-carboxamide (pH 7.9, 25°C); Homo sapiens [Beria 2010]
- 0.002076 mM for 8-[(2-carbamoylphenyl)amino]-1-methyl-4,5-dihydro-1H-pyrazolo[4,3-h]quinazoline-3-carboxamide (pH 7.9, 25°C); Homo sapiens [Beria 2010]
- 0.0021 mM for 1-[2-hydroxy-3-(piperidin-1-yl)propyl]-1H-indole-3-carboxylic acid (pH 7.5, 30°C); Homo sapiens [Liu 2015]
- 0.0021 mM for 5-[2-[(phenylcarbonyl)amino]-1,3-thiazol-5-yl]-3-[[2-(trifluoromethyl)benzyl]oxy]thiophene-2-carboxamide; Mammalia [Sato 2009]
- 0.002104 mM for 8-[[2-(acetylamino)phenyl]amino]-1-methyl-4,5-dihydro-1H-pyrazolo[4,3-h]quinazoline-3-carboxamide; Homo sapiens [Beria 2010]
- 0.00218 mM for 2-methyl-5-(propan-2-yl)cyclohexa-2,5-diene-1,4-dione (pH 7.5, 30°C); Homo sapiens [Chen 2015]
- 0.00218 mM for thymoquinone (pH 7.5, 30°C); Homo sapiens [Liu 2015]
- 0.002292 mM for 8-[[2-acetyl-4-(4-methylpiperazin-1-yl)phenyl]amino]-1-methyl-4,5-dihydro-1H-pyrazolo[4,3-h]quinazoline-3-carboxamide; Homo sapiens [Beria 2010]
- 0.00234 mM for 7-ethyl-8-(4-fluorophenyl)-2-[2-(4-fluorophenyl)-1H-imidazol-1-yl]-5-methyl-7,8-dihydropteridin-6(5H)-one (22°C, pH not specified in the publication); Homo sapiens [Bowers 2013]
- 0.002523 mM for 8-[[2-(acetylamino)phenyl]amino]-1-methyl-4,5-dihydro-1H-pyrazolo[4,3-h]quinazoline-3-carboxamide (pH 7.9, 25°C); Homo sapiens [Beria 2010]
- 0.00256 mM for (1R)-1-[(3S,6S,9S,12S,15S)-19-(6-[[2-(1-acetyl-1H-indol-3-yl)ethyl]amino]-6-oxohexyl)-3-carbamoyl-9-(hydroxymethyl)-12-(1H-imidazol-5-ylmethyl)-15-(2-methylpropyl)-5,8,11,14,17,20-hexaoxo-1-thia-4,7,10,13,16,19-hexaazacyclohenicosan-6-yl]ethyl phosphate (pH and temperature not specified in the publication); Homo sapiens [Berg 2016]

References:
[Kothe 2007] Kothe, M.; Kohls, D.; Low, S.; Coli, R.; Cheng, A.C.; Jacques, S.L.; Johnson, T.L.; Lewis, C.; Loh, C.; Nonomiya, J.; Sheils, A.L.; Verdries, K.A.; Wynn, T.A.; Kuhn, C.; Ding, Y.H. Structure of the catalytic domain of human polo-like kinase 1 (2007), Biochemistry, 46, 5960-5971.
[Zimmerman 2007] Zimmerman, W.C.; Erikson, R.L. Finding Plk3 (2007), Cell Cycle, 6, 1314-1318.
[Zhang 2007] Zhang, Z.; Su, W.H.; Feng, C.; Yu, D.H.; Cui, C.; Xu, X.Y.; Yu, B.Z. Polo-like kinase 1 may regulate G2/M transition of mouse fertilized eggs by means of inhibiting the phosphorylation of Tyr 15 of Cdc2 (2007), Mol. Reprod. Dev., 74, 1247-1254.
[Brennan 2007] Brennan, I.M.; Peters, U.; Kapoor, T.M.; Straight, A.F. Polo-like kinase controls vertebrate spindle elongation and cytokinesis (2007), PLoS ONE, 2, e409.
[Hanan 2008] Hanan, E.J.; Fucini, R.V.; Romanowski, M.J.; Elling, R.A.; Lew, W.; Purkey, H.E.; VanderPorten, E.C.; Yang, W. Design and synthesis of 2-amino-isoxazolopyridines as Polo-like kinase inhibitors (2008), Bioorg. Med. Chem. Lett., 18, 5186-5189.
[Fucini 2008] Fucini, R.V.; Hanan, E.J.; Romanowski, M.J.; Elling, R.A.; Lew, W.; Barr, K.J.; Zhu, J.; Yoburn, J.C.; Liu, Y.; Fahr, B.T.; Fan, J.; Lu, Y.; Pham, P.; Choong, I.C.; VanderPorten, E.C.; Bui, M.; Purkey, H.E.; Evanchik, M.J.; Yang, W. Design and synthesis of 2-amino-pyrazolopyridines as Polo-like kinase 1 inhibitors (2008), Bioorg. Med. Chem. Lett., 18, 5648-5652.
[Cheung 2008] Cheung, M.; Kuntz, K.W.; Pobanz, M.; Salovich, J.M.; Wilson, B.J.; Andrews, C.W.; Shewchuk, L.M.; Epperly, A.H.; Hassler, D.F.; Leesnitzer, M.A.; Smith, J.L.; Smith, G.K.; Lansing, T.J.; Mook, R.A. Imidazo[5,1-f][1,2,4]triazin-2-amines as novel inhibitors of polo-like kinase 1 (2008), Bioorg. Med. Chem. Lett., 18, 6214-6217.
[Emmitte 2009] Emmitte, K.A.; Adjabeng, G.M.; Adjebang, G.M.; Andrews, C.W.; Alberti, J.G.; Bambal, R.; Chamberlain, S.D.; Davis-Ward, R.G.; Dickson, H.D.; Hassler, D.F.; Hornberger, K.R.; Jackson, J.R.; Kuntz, K.W.; Lansing, T.J.; Mook, R.A.; Nailor, K.E.; Pobanz, M.A.; Smith, S.C.; Sung, C.M.; Cheung, M. Design of potent thiophene inhibitors of polo-like kinase 1 with improved solubility and reduced protein binding (2009), Bioorg. Med. Chem. Lett., 19, 1694-1697.
[Sato 2009] Sato, Y.; Onozaki, Y.; Sugimoto, T.; Kurihara, H.; Kamijo, K.; Kadowaki, C.; Tsujino, T.; Watanabe, A.; Otsuki, S.; Mitsuya, M.; Iida, M.; Haze, K.; Machida, T.; Nakatsuru, Y.; Komatani, H.; Kotani, H.; Iwasawa, Y. Imidazopyridine derivatives as potent and selective polo-like kinase (PLK) inhibitors (2009), Bioorg. Med. Chem. Lett., 19, 4673-4678.
[Li 2010] Li, Z.; Umeyama, T.; Li, Z.; Wang, C.C. Polo-like kinase guides cytokinesis in Trypanosoma brucei through an indirect means (2010), Eukaryot. Cell, 9, 705-716.
[Chopra 2010] Chopra, P.; Sethi, G.; Dastidar, S.G.; Ray, A. Polo-like kinase inhibitors: an emerging opportunity for cancer therapeutics (2010), Expert Opin. Investig. Drugs, 19, 27-43.
[Beria 2010] Beria, I.; Ballinari, D.; Bertrand, J.A.; Borghi, D.; Bossi, R.T.; Brasca, M.G.; Cappella, P.; Caruso, M.; Ceccarelli, W.; Ciavolella, A.; Cristiani, C.; Croci, V.; De Ponti, A.; Fachin, G.; Ferguson, R.D.; Lansen, J.; Moll, J.K.; Pesenti, E.; Posteri, H.; Perego, R.; Rocchetti, M.; Storici, P.; Volpi, D. Identification of 4,5-dihydro-1H-pyrazolo[4,3-h]quinazoline derivatives as a new class of orally and selective Polo-like kinase 1 inhibitors (2010), J. Med. Chem., 53, 3532-3551.
[Schmit 2010] Schmit, T.L.; Ledesma, M.C.; Ahmad, N. Modulating polo-like kinase 1 as a means for cancer chemoprevention (2010), Pharm. Res., 27, 989-998.
[Caruso 2012] Caruso, M.; Valsasina, B.; Ballinari, D.; Bertrand, J.; Brasca, M.G.; Caldarelli, M.; Cappella, P.; Fiorentini, F.; Gianellini, L.M.; Scolaro, A.; Beria, I. 5-(2-amino-pyrimidin-4-yl)-1H-pyrrole and 2-(2-amino-pyrimidin-4-yl)-1,5,6,7-tetrahydro-pyrrolo[3,2-c]pyridin-4-one derivatives as new classes of selective and orally available Polo-like kinase 1 inhibitors (2012), Bioorg. Med. Chem. Lett., 22, 96-101.
[Bowers 2013] Bowers, S.; Truong, A.P.; Ye, M.; Aubele, D.L.; Sealy, J.M.; Neitz, R.J.; Hom, R.K.; Chan, W.; Dappen, M.S.; Galemmo, R.A.; Konradi, A.W.; Sham, H.L.; Zhu, Y.L.; Beroza, P.; Tonn, G.; Zhang, H.; Hoffman, J.; Motter, R.; Fauss, D.; Tanaka, P.; Bova, M.P.; Ren, Z.; Tam, D.; Ruslim, L.; Baker, J.; Pandya, D.; Diep, L.; F, F.i. Design and synthesis of highly selective, orally active Polo-like kinase-2 (Plk-2) inhibitors (2013), Bioorg. Med. Chem. Lett., 23, 2743-2749.
[Murugan 2013] Murugan, R.N.; Park, J.E.; Lim, D.; Ahn, M.; Cheong, C.; Kwon, T.; Nam, K.Y.; Choi, S.H.; Kim, B.Y.; Yoon, D.Y.; Yaffe, M.B.; Yu, D.Y.; Lee, K.S.; Bang, J.K. Development of cyclic peptomer inhibitors targeting the polo-box domain of polo-like kinase 1 (2013), Bioorg. Med. Chem., 21, 2623-2634.
[Chen 2015] Chen, D.X.; Huang, J.; Liu, M.; Xu, Y.G.; Jiang, C. Design, synthesis, and evaluation of non-ATP-competitive small-molecule polo-like kinase 1 (Plk1) inhibitors (2015), Arch. Pharm., 348, 2-9.
[Liu 2015] Liu, M.; Huang, J.; Chen, D.X.; Jiang, C. Identification of indole-3-carboxylic acids as non-ATP-competitive Polo-like kinase 1 (Plk1) inhibitors (2015), Bioorg. Med. Chem. Lett., 25, 431-434.
[Berg 2016] Berg, A.; Berg, T. Inhibitors of the polo-Box domain of polo-like kinase 1 (2016), ChemBioChem, 17, 650-656.